Fatty acid biosynthesis in Arabidopsis thaliana
Subsystem of Published model iRS1597, a genome-scale metabolic model of Arabidopsis thaliana. It holds 74 reactions and 29 genes.
The model file names no subsystems; reactions are grouped by the subsystem or pathway that their identifiers have in BiGG, VMH, KEGG or MetaCyc, so a group may be only a fragment of its pathway.

1. Palmitate:CoA ligase (AMP-forming)
   Diphosphate + AMP + H+ + Palmitoyl-CoA <=> ATP + CoA + Hexadecanoic acid  (peroxisome)
   Genes: LACS2 or (LACS3 and AT4G11030 and LACS4) or LACS9 or LACS6 or AAE15 or LACS7

2. acetyl-CoA:[acyl-carrier-protein] S-acetyltransferase
   CoA + Acetyl-[acyl-carrier protein] <=> Acetyl-CoA + Acyl-carrier protein  (cytoplasm)
   Genes: AT2G04540

3. Malonyl-CoA:[acyl-carrier-protein] S-malonyltransferase
   CoA + Malonyl-[acyl-carrier protein] <=> Malonyl-CoA + Acyl-carrier protein  (cytoplasm)

4. Oleoyl-[acyl-carrier protein] hydrolase
   H+ + Acyl-carrier protein + Hexadecanoic acid <=> H2O + Hexadecanoyl-[acp]  (cytoplasm)

5. Hexadecanoyl-[acyl-carrier protein]:malonyl-CoA
   NADH + H+ + trans-Hexadec-2-enoyl-[acp] <=> NAD+ + Hexadecanoyl-[acp]  (cytoplasm)

6. R08161_c
   Oxygen + Hydrogen-donor + Hexadecanoyl-[acp] => 2 H2O + Hydrogen-acceptor + Hexadecenoyl-[acyl-carrier protein]  (cytoplasm)
   Genes: (FTM1 and AT3G02620 and AT3G02630 and AT5G16230 and AT5G16240) or AT3G02610

7. R08162_c
   H2O + Hexadecenoyl-[acyl-carrier protein] => H+ + Acyl-carrier protein + (9Z)-Hexadecenoic acid  (cytoplasm)
   Genes: FATB or FaTA

8. 3oxoacyl-acp synthase (c18:0)
   CO2 + Acyl-carrier protein + 3-Oxostearoyl-[acp] => H+ + Malonyl-[acyl-carrier protein] + Hexadecanoyl-[acp]  (cytoplasm)
   Genes: FAB1 or AT2G04540

9. Acyl-[acyl-carrier-protein]:malonyl-[acyl-carrier-protein]
   H+ + Malonyl-[acyl-carrier protein] + Acetyl-[acyl-carrier protein] => CO2 + Acyl-carrier protein + Acetoacetyl-[acp]  (cytoplasm)

10. (3R)-3-Hydroxybutanoyl-[acyl-carrier protein]:NADP+ oxidoreductase
   NADPH + H+ + Acetoacetyl-[acp] <=> NADP+ + (3R)-3-Hydroxybutanoyl-[acyl-carrier protein]  (cytoplasm)

11. (3R)-3-Hydroxybutanoyl-[acyl-carrier-protein] hydro-lyase
   H2O + But-2-enoyl-[acyl-carrier protein] <=> (3R)-3-Hydroxybutanoyl-[acyl-carrier protein]  (cytoplasm)

12. dodecanoyl-[acyl-carrier-protein]:malonyl-[acyl-carrier-protein]
   H+ + Malonyl-[acyl-carrier protein] + Dodecanoyl-[acyl-carrier protein] => CO2 + Acyl-carrier protein + 3-Oxotetradecanoyl-[acp]  (cytoplasm)
   Genes: KAS III or AT2G04540

13. (3R)-3-Hydroxytetradecanoyl-[acyl-carrier-protein]:NADP+
   NADPH + H+ + 3-Oxotetradecanoyl-[acp] <=> NADP+ + (3R)-3-Hydroxytetradecanoyl-[acyl-carrier protein]  (cytoplasm)

14. (3R)-3-Hydroxypalmitoyl-[acyl-carrier-protein] hydro-lyase
   H2O + trans-Tetradec-2-enoyl-[acp] <=> (3R)-3-Hydroxytetradecanoyl-[acyl-carrier protein]  (cytoplasm)

15. hexanoyl-[acyl-carrier protein]:malonyl-[acyl-carrier-protein]
   H+ + Malonyl-[acyl-carrier protein] + Hexanoyl-[acp] => CO2 + Acyl-carrier protein + 3-Oxooctanoyl-[acp]  (cytoplasm)
   Genes: KAS III or AT2G04540

16. (3R)-3-Hydroxyoctanoyl-[acyl-carrier-protein]:NADP+ oxidoreductase
   NADPH + H+ + 3-Oxooctanoyl-[acp] <=> NADP+ + (3R)-3-Hydroxyoctanoyl-[acyl-carrier protein]  (cytoplasm)

17. (3R)-3-Hydroxybutanoyl-[acyl-carrier-protein] hydro-lyase;
   (3R)-3-Hydroxyoctanoyl-[acyl-carrier protein] <=> H2O + trans-Oct-2-enoyl-[acp]  (cytoplasm)

18. Octanoyl-[acyl-carrier protein]:malonyl-CoA
   NADH + H+ + trans-Oct-2-enoyl-[acp] <=> NAD+ + Octanoyl-[acp]  (cytoplasm)

19. Octanoyl-[acyl-carrier protein]:malonyl-[acyl-carrier-protein]
   H+ + Malonyl-[acyl-carrier protein] + Octanoyl-[acp] => CO2 + Acyl-carrier protein + 3-Oxodecanoyl-[acp]  (cytoplasm)
   Genes: KAS III or AT2G04540

20. (3R)-3-Hydroxydecanoyl-[acyl-carrier-protein]:NADP+ oxidoreductase
   NADPH + H+ + 3-Oxodecanoyl-[acp] <=> NADP+ + (3R)-3-Hydroxydecanoyl-[acyl-carrier protein]  (cytoplasm)

21. (3R)-3-Hydroxybutanoyl-[acyl-carrier-protein] hydro-lyase
   H2O + trans-Dec-2-enoyl-[acp] <=> (3R)-3-Hydroxydecanoyl-[acyl-carrier protein]  (cytoplasm)

22. fatty-acyl-ACP hydrolase
   H2O + Octanoyl-[acp] => H+ + Acyl-carrier protein + Octanoic acid  (cytoplasm)
   Genes: FATB

23. Decanoyl-[acyl-carrier protein]:malonyl-[acyl-carrier-protein]
   H+ + Malonyl-[acyl-carrier protein] + Decanoyl-[acp] => CO2 + Acyl-carrier protein + 3-Oxododecanoyl-[acp]  (cytoplasm)
   Genes: KAS III or AT2G04540

24. (3R)-3-Hydroxydodecanoyl-[acyl-carrier-protein]:NADP+ oxidoreductase
   NADPH + H+ + 3-Oxododecanoyl-[acp] <=> NADP+ + (R)-3-Hydroxydodecanoyl-[acp]  (cytoplasm)

25. (3R)-3-Hydroxybutanoyl-[acyl-carrier-protein] hydro-lyase
   H2O + trans-Dodec-2-enoyl-[acp] <=> (R)-3-Hydroxydodecanoyl-[acp]  (cytoplasm)

26. Tetradecanoyl-[acyl-carrier protein]:malonyl-[acyl-carrier-protein]
   H+ + Malonyl-[acyl-carrier protein] + Tetradecanoyl-[acp] => CO2 + Acyl-carrier protein + 3-Oxohexadecanoyl-[acp]  (cytoplasm)
   Genes: KAS III or AT2G04540

27. (3R)-3-Hydroxypalmitoyl-[acyl-carrier-protein]:NADP+ oxidoreductase
   NADPH + H+ + 3-Oxohexadecanoyl-[acp] <=> NADP+ + (3R)-3-Hydroxypalmitoyl-[acyl-carrier protein]  (cytoplasm)

28. (3R)-3-Hydroxypalmitoyl-[acyl-carrier-protein] hydro-lyase
   H2O + trans-Hexadec-2-enoyl-[acp] <=> (3R)-3-Hydroxypalmitoyl-[acyl-carrier protein]  (cytoplasm)

29. butyryl-[acyl-carrier protein]:malonyl-[acyl-carrier-protein]
   18 H+ + 4 Malonyl-[acyl-carrier protein] + 15 Butyryl-[acp] => 4 CO2 + 15 Acyl-carrier protein + 4 3-Oxohexanoyl-[acp]  (cytoplasm)
   Genes: KAS III or AT2G04540

30. (3R)-3-Hydroxyhexanoyl-[acyl-carrier-protein]:NADP+ oxidoreductase
   NADPH + H+ + 3-Oxohexanoyl-[acp] <=> NADP+ + (R)-3-Hydroxyhexanoyl-[acp]  (cytoplasm)

31. (3R)-3-Hydroxybutanoyl-[acyl-carrier-protein] hydro-lyase
   H2O + trans-Hex-2-enoyl-[acp] <=> (R)-3-Hydroxyhexanoyl-[acp]  (cytoplasm)

32. acetyl-CoA:[acyl-carrier-protein] S-acetyltransferase
   CoA + Acetyl-[acyl-carrier protein] <=> Acetyl-CoA + Acyl-carrier protein  (plastid)
   Genes: KAS III

33. Malonyl-CoA:[acyl-carrier-protein] S-malonyltransferase
   CoA + Malonyl-[acyl-carrier protein] <=> Malonyl-CoA + Acyl-carrier protein  (plastid)

34. Acetyl-CoA:carbon-dioxide ligase (ADP-forming)
   ADP + Orthophosphate + 2 H+ + Malonyl-CoA => ATP + Acetyl-CoA + HCO3-  (plastid)
   Genes: ACC1 and CAC3

35. Oleoyl-[acyl-carrier protein] hydrolase
   H+ + Acyl-carrier protein + Hexadecanoic acid <=> H2O + Hexadecanoyl-[acp]  (plastid)

36. Hexadecanoyl-[acyl-carrier protein]:malonyl-CoA
   NADH + H+ + trans-Hexadec-2-enoyl-[acp] <=> NAD+ + Hexadecanoyl-[acp]  (plastid)

37. Acyl-[acyl-carrier-protein]:malonyl-[acyl-carrier-protein]
   H+ + Malonyl-[acyl-carrier protein] + Acetyl-[acyl-carrier protein] => CO2 + Acyl-carrier protein + Acetoacetyl-[acp]  (plastid)
   Genes: KAS III

38. (3R)-3-Hydroxybutanoyl-[acyl-carrier protein]:NADP+ oxidoreductase
   NADPH + H+ + Acetoacetyl-[acp] <=> NADP+ + (3R)-3-Hydroxybutanoyl-[acyl-carrier protein]  (plastid)

39. (3R)-3-Hydroxybutanoyl-[acyl-carrier-protein] hydro-lyase
   H2O + But-2-enoyl-[acyl-carrier protein] <=> (3R)-3-Hydroxybutanoyl-[acyl-carrier protein]  (plastid)

40. Butyryl-[acyl-carrier protein]:malonyl-CoA
   NADH + H+ + But-2-enoyl-[acyl-carrier protein] <=> NAD+ + Butyryl-[acp]  (cytoplasm)

41. Butyryl-[acyl-carrier protein]:malonyl-CoA
   NADH + H+ + But-2-enoyl-[acyl-carrier protein] <=> NAD+ + Butyryl-[acp]  (plastid)

42. butyryl-[acyl-carrier protein]:malonyl-[acyl-carrier-protein]
   18 H+ + 4 Malonyl-[acyl-carrier protein] + 15 Butyryl-[acp] => 4 CO2 + 15 Acyl-carrier protein + 4 3-Oxohexanoyl-[acp]  (plastid)
   Genes: KAS III

43. (3R)-3-Hydroxyhexanoyl-[acyl-carrier-protein]:NADP+ oxidoreductase
   NADPH + H+ + 3-Oxohexanoyl-[acp] <=> NADP+ + (R)-3-Hydroxyhexanoyl-[acp]  (plastid)

44. (3R)-3-Hydroxybutanoyl-[acyl-carrier-protein] hydro-lyase
   H2O + trans-Hex-2-enoyl-[acp] <=> (R)-3-Hydroxyhexanoyl-[acp]  (plastid)

45. (3R)-3-Hydroxybutanoyl-[acyl-carrier-protein] hydro-lyase
   H2O + trans-Dec-2-enoyl-[acp] <=> (3R)-3-Hydroxydecanoyl-[acyl-carrier protein]  (plastid)

46. (3R)-3-Hydroxydecanoyl-[acyl-carrier-protein]:NADP+ oxidoreductase
   NADPH + H+ + 3-Oxodecanoyl-[acp] <=> NADP+ + (3R)-3-Hydroxydecanoyl-[acyl-carrier protein]  (plastid)

47. (3R)-3-Hydroxypalmitoyl-[acyl-carrier-protein] hydro-lyase
   H2O + trans-Hexadec-2-enoyl-[acp] <=> (3R)-3-Hydroxypalmitoyl-[acyl-carrier protein]  (plastid)

48. (3R)-3-Hydroxypalmitoyl-[acyl-carrier-protein]:NADP+ oxidoreductase
   NADPH + H+ + 3-Oxohexadecanoyl-[acp] <=> NADP+ + (3R)-3-Hydroxypalmitoyl-[acyl-carrier protein]  (plastid)

49. (3R)-3-Hydroxypalmitoyl-[acyl-carrier-protein] hydro-lyase
   H2O + trans-Tetradec-2-enoyl-[acp] <=> (3R)-3-Hydroxytetradecanoyl-[acyl-carrier protein]  (plastid)

50. (3R)-3-Hydroxytetradecanoyl-[acyl-carrier-protein]:NADP+
   NADPH + H+ + 3-Oxotetradecanoyl-[acp] <=> NADP+ + (3R)-3-Hydroxytetradecanoyl-[acyl-carrier protein]  (plastid)

51. Dodecanoyl-[acyl-carrier protein]:malonyl-CoA
   NADH + H+ + trans-Dodec-2-enoyl-[acp] <=> NAD+ + Dodecanoyl-[acyl-carrier protein]  (cytoplasm)

52. Dodecanoyl-[acyl-carrier protein]:malonyl-CoA
   NADH + H+ + trans-Dodec-2-enoyl-[acp] <=> NAD+ + Dodecanoyl-[acyl-carrier protein]  (plastid)

53. dodecanoyl-[acyl-carrier-protein]:malonyl-[acyl-carrier-protein]
   H+ + Malonyl-[acyl-carrier protein] + Dodecanoyl-[acyl-carrier protein] => CO2 + Acyl-carrier protein + 3-Oxotetradecanoyl-[acp]  (plastid)
   Genes: KAS III

54. Hexanoyl-[acyl-carrier protein]:malonyl-CoA
   NADH + H+ + trans-Hex-2-enoyl-[acp] <=> NAD+ + Hexanoyl-[acp]  (cytoplasm)

55. Hexanoyl-[acyl-carrier protein]:malonyl-CoA
   NADH + H+ + trans-Hex-2-enoyl-[acp] <=> NAD+ + Hexanoyl-[acp]  (plastid)

56. hexanoyl-[acyl-carrier protein]:malonyl-[acyl-carrier-protein]
   H+ + Malonyl-[acyl-carrier protein] + Hexanoyl-[acp] => CO2 + Acyl-carrier protein + 3-Oxooctanoyl-[acp]  (plastid)
   Genes: KAS III

57. (3R)-3-Hydroxyoctanoyl-[acyl-carrier-protein]:NADP+ oxidoreductase
   NADPH + H+ + 3-Oxooctanoyl-[acp] <=> NADP+ + (3R)-3-Hydroxyoctanoyl-[acyl-carrier protein]  (plastid)

58. (3R)-3-Hydroxybutanoyl-[acyl-carrier-protein] hydro-lyase;
   (3R)-3-Hydroxyoctanoyl-[acyl-carrier protein] <=> H2O + trans-Oct-2-enoyl-[acp]  (plastid)

59. Octanoyl-[acyl-carrier protein]:malonyl-CoA
   NADH + H+ + trans-Oct-2-enoyl-[acp] <=> NAD+ + Octanoyl-[acp]  (plastid)

60. Octanoyl-[acyl-carrier protein]:malonyl-[acyl-carrier-protein]
   H+ + Malonyl-[acyl-carrier protein] + Octanoyl-[acp] => CO2 + Acyl-carrier protein + 3-Oxodecanoyl-[acp]  (plastid)
   Genes: KAS III

61. Decanoyl-[acyl-carrier protein]:malonyl-CoA
   NADH + H+ + trans-Dec-2-enoyl-[acp] <=> NAD+ + Decanoyl-[acp]  (cytoplasm)

62. fatty-acyl-ACP hydrolase
   H2O + Decanoyl-[acp] => H+ + Acyl-carrier protein + Decanoic acid  (cytoplasm)
   Genes: FATB

63. Decanoyl-[acyl-carrier protein]:malonyl-CoA
   NADH + H+ + trans-Dec-2-enoyl-[acp] <=> NAD+ + Decanoyl-[acp]  (plastid)

64. Decanoyl-[acyl-carrier protein]:malonyl-[acyl-carrier-protein]
   H+ + Malonyl-[acyl-carrier protein] + Decanoyl-[acp] => CO2 + Acyl-carrier protein + 3-Oxododecanoyl-[acp]  (plastid)
   Genes: KAS III

65. (3R)-3-Hydroxydodecanoyl-[acyl-carrier-protein]:NADP+ oxidoreductase
   NADPH + H+ + 3-Oxododecanoyl-[acp] <=> NADP+ + (R)-3-Hydroxydodecanoyl-[acp]  (plastid)

66. (3R)-3-Hydroxybutanoyl-[acyl-carrier-protein] hydro-lyase
   H2O + trans-Dodec-2-enoyl-[acp] <=> (R)-3-Hydroxydodecanoyl-[acp]  (plastid)

67. Tetradecanoyl-[acyl-carrier protein]:malonyl-CoA
   NADH + H+ + trans-Tetradec-2-enoyl-[acp] <=> NAD+ + Tetradecanoyl-[acp]  (cytoplasm)

68. fatty-acyl-ACP hydrolase
   H2O + Tetradecanoyl-[acp] => H+ + Acyl-carrier protein + Tetradecanoic acid  (cytoplasm)
   Genes: FATB

69. Tetradecanoyl-[acyl-carrier protein]:malonyl-CoA
   NADH + H+ + trans-Tetradec-2-enoyl-[acp] <=> NAD+ + Tetradecanoyl-[acp]  (plastid)

70. Tetradecanoyl-[acyl-carrier protein]:malonyl-[acyl-carrier-protein]
   H+ + Malonyl-[acyl-carrier protein] + Tetradecanoyl-[acp] => CO2 + Acyl-carrier protein + 3-Oxohexadecanoyl-[acp]  (plastid)
   Genes: KAS III

71. R07765_c
   NAD+ + Octadecanoyl-[acyl-carrier protein] <=> NADH + H+ + (2E)-Octadecenoyl-[acp]  (cytoplasm)
   Genes: CER10

72. 3hydroxyacyl-acp dehydratase (c18:0)
   H2O + (2E)-Octadecenoyl-[acp] => 3-Hydroxyoctadecanoyl-[acp]  (cytoplasm)
   Genes: (AT2G22230 and AT5G10160) or PAS2

73. 3oxoacyl-acp reductase (c18:0)
   NADP+ + 3-Hydroxyoctadecanoyl-[acp] => NADPH + H+ + 3-Oxostearoyl-[acp]  (cytoplasm)
   Genes: AT1G63380 and AT3G03980 and AT3G04000 and AT4G13180

74. fatty-acyl-ACP hydrolase
   H2O + Octadecanoyl-[acyl-carrier protein] => H+ + Acyl-carrier protein + Octadecanoic acid  (cytoplasm)
   Genes: FATB or FaTA

Genes: ACC1, CAC3, LACS2, LACS3, AT4G11030, LACS4, LACS9, LACS6, AAE15, LACS7, AT2G04540, KAS III, FAB1, AT1G63380, AT3G03980, AT3G04000, AT4G13180, AT2G22230, AT5G10160, PAS2, CER10, FATB, FaTA, FTM1, AT3G02620, AT3G02630, AT5G16230, AT5G16240, AT3G02610